ModelSEED model template for microbial. Each reaction is followed by the functional roles that bring it into a model.

O2 + Cholesterol <=> H2O2 + Cholestenone (rxn01064; conditional)
  requires: cholesterol oxidase (EC 1.1.3.6)
NADH + O2 + H+ + Cholestenone => H2O + NAD + 26-Hydroxycholest-4-en-3-one (rxn16700; conditional)
26-Hydroxycholest-4-en-3-one <=> Androstenedione (rxn16757; gapfilling)
Androstenedione + A <=> AH2 + Androsta-1,4-diene-3,17-dione (rxn16722; conditional)
NADH + O2 + H+ + Androsta-1,4-diene-3,17-dione => H2O + NAD + 9alpha-Hydroxyandrosta-1,4-diene-3,17-dione (rxn16701; conditional)
9alpha-Hydroxyandrosta-1,4-diene-3,17-dione <=> 3-Hydroxy-9,10-secoandrosta-1,3,5(10)-triene-9,17-dione (rxn16723; gapfilling)
O2 + FMNH2 + 3-Hydroxy-9,10-secoandrosta-1,3,5(10)-triene-9,17-dione => H2O + FMN + 3,4-Dihydroxy-9,10-secoandrosta-1,3,5(10)-triene-9,17-dione (rxn16660; gapfilling)
O2 + 3,4-Dihydroxy-9,10-secoandrosta-1,3,5(10)-triene-9,17-dione <=> H+ + 3-Hydroxy-5,9,17-trioxo-4,5:9,10-disecoandrosta-1(10),2-dien-4-oate (rxn03152; conditional)
  requires: 3,4-dihydroxy-9,10-secoandrosta-1,3,5(10)-triene-9,17-dione 4,5-dioxygenase (EC 1.13.11.25)
H2O + 3-Hydroxy-5,9,17-trioxo-4,5:9,10-disecoandrosta-1(10),2-dien-4-oate => H+ + 3-[(3aS,4S,7aS)-7a-Methyl-1,5-dioxo-octahydro-1H-inden-4-yl]propanoate + (2Z,4Z)-2-Hydroxyhexa-2,4-dienoate (rxn16721; conditional)
NAD + Testosterone <=> NADH + H+ + Androstenedione (rxn01336; conditional)
  requires: 3alpha(17beta)-hydroxysteroid dehydrogenase (NAD+) (EC 1.1.1.239) OR 3(or 17)beta-hydroxysteroid dehydrogenase (EC 1.1.1.51) OR testosterone 17beta-dehydrogenase (EC 1.1.1.63)
NADP + Testosterone <=> NADPH + H+ + Androstenedione (rxn01338; conditional)
  requires: 3(or 17)beta-hydroxysteroid dehydrogenase (EC 1.1.1.51) OR testosterone 17beta-dehydrogenase (NADP+) (EC 1.1.1.64)
5-Androstene-3,17-dione <=> Androstenedione (rxn16802; conditional)
NAD + Cholesterol <=> NADH + H+ + Cholestenone (rxn16758; conditional)
  requires: 3beta-hydroxy-Delta5-steroid dehydrogenase (EC 1.1.1.145)
NAD + Epiandrosterone <=> NADH + H+ + Androstanedione (rxn16803; conditional)
  requires: 3(or 17)beta-hydroxysteroid dehydrogenase (EC 1.1.1.51)
NAD + DHA <=> NADH + H+ + 5-Androstene-3,17-dione (rxn16804; conditional)
  requires: 3(or 17)beta-hydroxysteroid dehydrogenase (EC 1.1.1.51)

The pathway above is Steroid degradation.